Pathway figure: Schematic diagram depicts the regulatory mechanism of miR-93-5p in GC
Paper: MicroRNA-93-5p promotes epithelial-mesenchymal transition in gastric cancer by repressing tumor suppressor AHNAK expression. Erdong Shen, et al. Cancer Cell Int. 2020;20:76. PMC7066804, F7

Caption: The schematic diagram depicts the regulatory mechanism of miR-93-5p in GC. miR-93-5p can target AHNAK and activate the Wnt signaling pathway to promote cell migration and invasion abilities, and EMT in GC cells
